MNXR147011: aldehyde:NADP+ oxidoreductase

Reaction: an aldehyde + NADP(+) + H2O = NADPH + Carboxylate
Not balanced or not checked.
Compounds:
- an aldehyde (MNXM277; chebi:17478), CHO*, charge 0, SMILES [*]C=O
- NADP(+) (MNXM5; chebi:58349), C21H25N7O17P3, charge -3, SMILES NC(=O)C1=CC=C[N+]([C@@H]2O[C@H](COP(=O)([O-])OP(=O)([O-])OC[C@H]3O[C@@H](N4C=NC5=C4N=CN=C5N)[C@H](OP(=O)([O-])[O-])[C@@H]3O)[C@@H](O)[C@H]2O)=C1
- H2O (WATER; mnx:WATER), H2O, charge 0, SMILES [H]O[H]
- NADPH (MNXM738702; chebi:57783), C21H26N7O17P3, charge -4, SMILES NC(=O)C1=CN([C@@H]2O[C@H](COP(=O)([O-])OP(=O)([O-])OC[C@H]3O[C@@H](N4C=NC5=C4N=CN=C5N)[C@H](OP(=O)([O-])[O-])[C@@H]3O)[C@@H](O)[C@H]2O)C=CC1
- Carboxylate (MNXM739615; keggC:C00060), CO2*, charge -1, SMILES [*]C(=O)[O-]
EC numbers: 1.2.1.4 (aldehyde dehydrogenase (NADP(+))); 1.2.1.5 (aldehyde dehydrogenase [NAD(P)(+)])

The same reaction in each source database:
- KEGG R00634 (aldehyde:NADP+ oxidoreductase): Aldehyde + NADP+ + H2O <=> Carboxylate + NADPH + H+
